Source: MetaCyc pathway diagram

Processes:
1. zeaxanthin + UDP-α-D-glucose => H+ + zeaxanthin-β-D-glucoside + UDP
   catalysed by: CrtX [membrane]
2. zeaxanthin-β-D-glucoside + UDP-α-D-glucose => zeaxanthin bis(β-D-glucoside) + H+ + UDP
   catalysed by: CrtX [membrane]

This is the pathway zeaxanthin-β-D-diglucoside biosynthesis

Identifier: PWY-6288
